PCB 180 (part 10 of 17)
Mus musculus, Comparative Toxicogenomics Database, MeSH C410127

- [2,4,4'-trichlorobiphenyl co-treated with 2,5,2',5'-tetrachlorobiphenyl co-treated with 2,4,5,2',5'-pentachlorobiphenyl co-treated with 2,2',3',4,4',5-hexachlorobiphenyl co-treated with 2,4,5,2',4',5'-hexachlorobiphenyl co-treated with PCB 180] results in increased expression of MYO19 mRNA (PMID 25510870)
- [2,4,4'-trichlorobiphenyl co-treated with 2,5,2',5'-tetrachlorobiphenyl co-treated with 2,4,5,2',5'-pentachlorobiphenyl co-treated with 2,2',3',4,4',5-hexachlorobiphenyl co-treated with 2,4,5,2',4',5'-hexachlorobiphenyl co-treated with PCB 180] results in increased expression of MYO1B mRNA (PMID 25510870)
- [2,4,4'-trichlorobiphenyl co-treated with 2,5,2',5'-tetrachlorobiphenyl co-treated with 2,4,5,2',5'-pentachlorobiphenyl co-treated with 2,2',3',4,4',5-hexachlorobiphenyl co-treated with 2,4,5,2',4',5'-hexachlorobiphenyl co-treated with PCB 180] results in decreased expression of MYO1H mRNA (PMID 25510870)
- [2,4,4'-trichlorobiphenyl co-treated with 2,5,2',5'-tetrachlorobiphenyl co-treated with 2,4,5,2',5'-pentachlorobiphenyl co-treated with 2,2',3',4,4',5-hexachlorobiphenyl co-treated with 2,4,5,2',4',5'-hexachlorobiphenyl co-treated with PCB 180] results in decreased expression of MYRFL mRNA (PMID 25510870)
- [2,4,4'-trichlorobiphenyl co-treated with 2,5,2',5'-tetrachlorobiphenyl co-treated with 2,4,5,2',5'-pentachlorobiphenyl co-treated with 2,2',3',4,4',5-hexachlorobiphenyl co-treated with 2,4,5,2',4',5'-hexachlorobiphenyl co-treated with PCB 180] results in increased expression of MYT1 mRNA (PMID 25510870)
- [2,4,4'-trichlorobiphenyl co-treated with 2,5,2',5'-tetrachlorobiphenyl co-treated with 2,4,5,2',5'-pentachlorobiphenyl co-treated with 2,2',3',4,4',5-hexachlorobiphenyl co-treated with 2,4,5,2',4',5'-hexachlorobiphenyl co-treated with PCB 180] results in decreased expression of N4BP1 mRNA (PMID 25510870)
- [2,4,4'-trichlorobiphenyl co-treated with 2,5,2',5'-tetrachlorobiphenyl co-treated with 2,4,5,2',5'-pentachlorobiphenyl co-treated with 2,2',3',4,4',5-hexachlorobiphenyl co-treated with 2,4,5,2',4',5'-hexachlorobiphenyl co-treated with PCB 180] results in decreased expression of NAB2 mRNA (PMID 25510870)
- [2,4,4'-trichlorobiphenyl co-treated with 2,5,2',5'-tetrachlorobiphenyl co-treated with 2,4,5,2',5'-pentachlorobiphenyl co-treated with 2,2',3',4,4',5-hexachlorobiphenyl co-treated with 2,4,5,2',4',5'-hexachlorobiphenyl co-treated with PCB 180] results in increased expression of NABP1 mRNA (PMID 25510870)
- [2,4,4'-trichlorobiphenyl co-treated with 2,5,2',5'-tetrachlorobiphenyl co-treated with 2,4,5,2',5'-pentachlorobiphenyl co-treated with 2,2',3',4,4',5-hexachlorobiphenyl co-treated with 2,4,5,2',4',5'-hexachlorobiphenyl co-treated with PCB 180] results in decreased expression of NAGS mRNA (PMID 25510870)
- [2,4,4'-trichlorobiphenyl co-treated with 2,5,2',5'-tetrachlorobiphenyl co-treated with 2,4,5,2',5'-pentachlorobiphenyl co-treated with 2,2',3',4,4',5-hexachlorobiphenyl co-treated with 2,4,5,2',4',5'-hexachlorobiphenyl co-treated with PCB 180] results in decreased expression of NALCN mRNA (PMID 25510870)
- [2,4,4'-trichlorobiphenyl co-treated with 2,5,2',5'-tetrachlorobiphenyl co-treated with 2,4,5,2',5'-pentachlorobiphenyl co-treated with 2,2',3',4,4',5-hexachlorobiphenyl co-treated with 2,4,5,2',4',5'-hexachlorobiphenyl co-treated with PCB 180] results in decreased expression of NALF2 mRNA (PMID 25510870)
- [2,4,4'-trichlorobiphenyl co-treated with 2,5,2',5'-tetrachlorobiphenyl co-treated with 2,4,5,2',5'-pentachlorobiphenyl co-treated with 2,2',3',4,4',5-hexachlorobiphenyl co-treated with 2,4,5,2',4',5'-hexachlorobiphenyl co-treated with PCB 180] results in increased expression of NANOS2 mRNA (PMID 25510870)
- [2,4,4'-trichlorobiphenyl co-treated with 2,5,2',5'-tetrachlorobiphenyl co-treated with 2,4,5,2',5'-pentachlorobiphenyl co-treated with 2,2',3',4,4',5-hexachlorobiphenyl co-treated with 2,4,5,2',4',5'-hexachlorobiphenyl co-treated with PCB 180] results in decreased expression of NAP1L5 mRNA (PMID 25510870)
- [2,4,4'-trichlorobiphenyl co-treated with 2,5,2',5'-tetrachlorobiphenyl co-treated with 2,4,5,2',5'-pentachlorobiphenyl co-treated with 2,2',3',4,4',5-hexachlorobiphenyl co-treated with 2,4,5,2',4',5'-hexachlorobiphenyl co-treated with PCB 180] results in increased expression of NASP mRNA (PMID 25510870)
- [2,4,4'-trichlorobiphenyl co-treated with 2,5,2',5'-tetrachlorobiphenyl co-treated with 2,4,5,2',5'-pentachlorobiphenyl co-treated with 2,2',3',4,4',5-hexachlorobiphenyl co-treated with 2,4,5,2',4',5'-hexachlorobiphenyl co-treated with PCB 180] results in decreased expression of NAT8 mRNA (PMID 25510870)
- [2,4,4'-trichlorobiphenyl co-treated with 2,5,2',5'-tetrachlorobiphenyl co-treated with 2,4,5,2',5'-pentachlorobiphenyl co-treated with 2,2',3',4,4',5-hexachlorobiphenyl co-treated with 2,4,5,2',4',5'-hexachlorobiphenyl co-treated with PCB 180] results in decreased expression of NAT8F2 mRNA (PMID 25510870)
- [2,4,4'-trichlorobiphenyl co-treated with 2,5,2',5'-tetrachlorobiphenyl co-treated with 2,4,5,2',5'-pentachlorobiphenyl co-treated with 2,2',3',4,4',5-hexachlorobiphenyl co-treated with 2,4,5,2',4',5'-hexachlorobiphenyl co-treated with PCB 180] results in increased expression of NAV2 mRNA (PMID 25510870)
- [2,4,4'-trichlorobiphenyl co-treated with 2,5,2',5'-tetrachlorobiphenyl co-treated with 2,4,5,2',5'-pentachlorobiphenyl co-treated with 2,2',3',4,4',5-hexachlorobiphenyl co-treated with 2,4,5,2',4',5'-hexachlorobiphenyl co-treated with PCB 180] results in increased expression of NCAPD2 mRNA (PMID 25510870)
- [2,4,4'-trichlorobiphenyl co-treated with 2,5,2',5'-tetrachlorobiphenyl co-treated with 2,4,5,2',5'-pentachlorobiphenyl co-treated with 2,2',3',4,4',5-hexachlorobiphenyl co-treated with 2,4,5,2',4',5'-hexachlorobiphenyl co-treated with PCB 180] results in increased expression of NCAPG mRNA (PMID 25510870)
- [2,4,4'-trichlorobiphenyl co-treated with 2,5,2',5'-tetrachlorobiphenyl co-treated with 2,4,5,2',5'-pentachlorobiphenyl co-treated with 2,2',3',4,4',5-hexachlorobiphenyl co-treated with 2,4,5,2',4',5'-hexachlorobiphenyl co-treated with PCB 180] results in increased expression of NCAPG2 mRNA (PMID 25510870)
- [2,4,4'-trichlorobiphenyl co-treated with 2,5,2',5'-tetrachlorobiphenyl co-treated with 2,4,5,2',5'-pentachlorobiphenyl co-treated with 2,2',3',4,4',5-hexachlorobiphenyl co-treated with 2,4,5,2',4',5'-hexachlorobiphenyl co-treated with PCB 180] results in increased expression of NCAPH mRNA (PMID 25510870)
- [2,4,4'-trichlorobiphenyl co-treated with 2,5,2',5'-tetrachlorobiphenyl co-treated with 2,4,5,2',5'-pentachlorobiphenyl co-treated with 2,2',3',4,4',5-hexachlorobiphenyl co-treated with 2,4,5,2',4',5'-hexachlorobiphenyl co-treated with PCB 180] results in decreased expression of NDUFA2 mRNA (PMID 25510870)
- [2,4,4'-trichlorobiphenyl co-treated with 2,5,2',5'-tetrachlorobiphenyl co-treated with 2,4,5,2',5'-pentachlorobiphenyl co-treated with 2,2',3',4,4',5-hexachlorobiphenyl co-treated with 2,4,5,2',4',5'-hexachlorobiphenyl co-treated with PCB 180] results in decreased expression of NDUFA7 mRNA (PMID 25510870)
- [2,4,4'-trichlorobiphenyl co-treated with 2,5,2',5'-tetrachlorobiphenyl co-treated with 2,4,5,2',5'-pentachlorobiphenyl co-treated with 2,2',3',4,4',5-hexachlorobiphenyl co-treated with 2,4,5,2',4',5'-hexachlorobiphenyl co-treated with PCB 180] results in decreased expression of NDUFV3 mRNA (PMID 25510870)
- [2,4,4'-trichlorobiphenyl co-treated with 2,5,2',5'-tetrachlorobiphenyl co-treated with 2,4,5,2',5'-pentachlorobiphenyl co-treated with 2,2',3',4,4',5-hexachlorobiphenyl co-treated with 2,4,5,2',4',5'-hexachlorobiphenyl co-treated with PCB 180] results in decreased expression of NECAB1 mRNA (PMID 25510870)
- [2,4,4'-trichlorobiphenyl co-treated with 2,5,2',5'-tetrachlorobiphenyl co-treated with 2,4,5,2',5'-pentachlorobiphenyl co-treated with 2,2',3',4,4',5-hexachlorobiphenyl co-treated with 2,4,5,2',4',5'-hexachlorobiphenyl co-treated with PCB 180] results in decreased expression of NECAB2 mRNA (PMID 25510870)
- [2,4,4'-trichlorobiphenyl co-treated with 2,5,2',5'-tetrachlorobiphenyl co-treated with 2,4,5,2',5'-pentachlorobiphenyl co-treated with 2,2',3',4,4',5-hexachlorobiphenyl co-treated with 2,4,5,2',4',5'-hexachlorobiphenyl co-treated with PCB 180] results in decreased expression of NECTIN4 mRNA (PMID 25510870)
- [2,4,4'-trichlorobiphenyl co-treated with 2,5,2',5'-tetrachlorobiphenyl co-treated with 2,4,5,2',5'-pentachlorobiphenyl co-treated with 2,2',3',4,4',5-hexachlorobiphenyl co-treated with 2,4,5,2',4',5'-hexachlorobiphenyl co-treated with PCB 180] results in increased expression of NEDD4L mRNA (PMID 25510870)
- [2,4,4'-trichlorobiphenyl co-treated with 2,5,2',5'-tetrachlorobiphenyl co-treated with 2,4,5,2',5'-pentachlorobiphenyl co-treated with 2,2',3',4,4',5-hexachlorobiphenyl co-treated with 2,4,5,2',4',5'-hexachlorobiphenyl co-treated with PCB 180] results in decreased expression of NEFH mRNA (PMID 25510870)
- [2,4,4'-trichlorobiphenyl co-treated with 2,5,2',5'-tetrachlorobiphenyl co-treated with 2,4,5,2',5'-pentachlorobiphenyl co-treated with 2,2',3',4,4',5-hexachlorobiphenyl co-treated with 2,4,5,2',4',5'-hexachlorobiphenyl co-treated with PCB 180] results in decreased expression of NEFL mRNA (PMID 25510870)
- [2,4,4'-trichlorobiphenyl co-treated with 2,5,2',5'-tetrachlorobiphenyl co-treated with 2,4,5,2',5'-pentachlorobiphenyl co-treated with 2,2',3',4,4',5-hexachlorobiphenyl co-treated with 2,4,5,2',4',5'-hexachlorobiphenyl co-treated with PCB 180] results in increased expression of NEIL3 mRNA (PMID 25510870)
- [2,4,4'-trichlorobiphenyl co-treated with 2,5,2',5'-tetrachlorobiphenyl co-treated with 2,4,5,2',5'-pentachlorobiphenyl co-treated with 2,2',3',4,4',5-hexachlorobiphenyl co-treated with 2,4,5,2',4',5'-hexachlorobiphenyl co-treated with PCB 180] results in increased expression of NEK2 mRNA (PMID 25510870)
- [2,4,4'-trichlorobiphenyl co-treated with 2,5,2',5'-tetrachlorobiphenyl co-treated with 2,4,5,2',5'-pentachlorobiphenyl co-treated with 2,2',3',4,4',5-hexachlorobiphenyl co-treated with 2,4,5,2',4',5'-hexachlorobiphenyl co-treated with PCB 180] results in decreased expression of NELL2 mRNA (PMID 25510870)
- [2,4,4'-trichlorobiphenyl co-treated with 2,5,2',5'-tetrachlorobiphenyl co-treated with 2,4,5,2',5'-pentachlorobiphenyl co-treated with 2,2',3',4,4',5-hexachlorobiphenyl co-treated with 2,4,5,2',4',5'-hexachlorobiphenyl co-treated with PCB 180] results in decreased expression of NEURL1A mRNA (PMID 25510870)
- [2,4,4'-trichlorobiphenyl co-treated with 2,5,2',5'-tetrachlorobiphenyl co-treated with 2,4,5,2',5'-pentachlorobiphenyl co-treated with 2,2',3',4,4',5-hexachlorobiphenyl co-treated with 2,4,5,2',4',5'-hexachlorobiphenyl co-treated with PCB 180] results in increased expression of NEUROD4 mRNA (PMID 25510870)
- [2,4,4'-trichlorobiphenyl co-treated with 2,5,2',5'-tetrachlorobiphenyl co-treated with 2,4,5,2',5'-pentachlorobiphenyl co-treated with 2,2',3',4,4',5-hexachlorobiphenyl co-treated with 2,4,5,2',4',5'-hexachlorobiphenyl co-treated with PCB 180] results in increased expression of NFIB mRNA (PMID 25510870)
- [2,4,5,2',4',5'-hexachlorobiphenyl co-treated with PCB 180 co-treated with 2,4,5,2',5'-pentachlorobiphenyl] inhibits the reaction [Lipopolysaccharides results in increased degradation of NFKBIA protein] (PMID 26141388)
- [2,4,5,2',4',5'-hexachlorobiphenyl co-treated with PCB 180] inhibits the reaction [Lipopolysaccharides results in increased degradation of NFKBIA protein] (PMID 26141388)
- [2,4,5,2',5'-pentachlorobiphenyl co-treated with PCB 180] inhibits the reaction [Lipopolysaccharides results in increased degradation of NFKBIA protein] (PMID 26141388)
- [2,4,4'-trichlorobiphenyl co-treated with 2,5,2',5'-tetrachlorobiphenyl co-treated with 2,4,5,2',5'-pentachlorobiphenyl co-treated with 2,2',3',4,4',5-hexachlorobiphenyl co-treated with 2,4,5,2',4',5'-hexachlorobiphenyl co-treated with PCB 180] results in increased expression of NFYA mRNA (PMID 25510870)
- [2,4,4'-trichlorobiphenyl co-treated with 2,5,2',5'-tetrachlorobiphenyl co-treated with 2,4,5,2',5'-pentachlorobiphenyl co-treated with 2,2',3',4,4',5-hexachlorobiphenyl co-treated with 2,4,5,2',4',5'-hexachlorobiphenyl co-treated with PCB 180] results in increased expression of NFYB mRNA (PMID 25510870)
- [2,4,4'-trichlorobiphenyl co-treated with 2,5,2',5'-tetrachlorobiphenyl co-treated with 2,4,5,2',5'-pentachlorobiphenyl co-treated with 2,2',3',4,4',5-hexachlorobiphenyl co-treated with 2,4,5,2',4',5'-hexachlorobiphenyl co-treated with PCB 180] results in increased expression of NHLH1 mRNA (PMID 25510870)
- [2,4,4'-trichlorobiphenyl co-treated with 2,5,2',5'-tetrachlorobiphenyl co-treated with 2,4,5,2',5'-pentachlorobiphenyl co-treated with 2,2',3',4,4',5-hexachlorobiphenyl co-treated with 2,4,5,2',4',5'-hexachlorobiphenyl co-treated with PCB 180] results in increased expression of NHLH2 mRNA (PMID 25510870)
- [2,4,4'-trichlorobiphenyl co-treated with 2,5,2',5'-tetrachlorobiphenyl co-treated with 2,4,5,2',5'-pentachlorobiphenyl co-treated with 2,2',3',4,4',5-hexachlorobiphenyl co-treated with 2,4,5,2',4',5'-hexachlorobiphenyl co-treated with PCB 180] results in increased expression of NIBAN3 mRNA (PMID 25510870)
- [2,4,4'-trichlorobiphenyl co-treated with 2,5,2',5'-tetrachlorobiphenyl co-treated with 2,4,5,2',5'-pentachlorobiphenyl co-treated with 2,2',3',4,4',5-hexachlorobiphenyl co-treated with 2,4,5,2',4',5'-hexachlorobiphenyl co-treated with PCB 180] results in decreased expression of NKAIN2 mRNA (PMID 25510870)
- [2,4,4'-trichlorobiphenyl co-treated with 2,5,2',5'-tetrachlorobiphenyl co-treated with 2,4,5,2',5'-pentachlorobiphenyl co-treated with 2,2',3',4,4',5-hexachlorobiphenyl co-treated with 2,4,5,2',4',5'-hexachlorobiphenyl co-treated with PCB 180] results in increased expression of NKD1 mRNA (PMID 25510870)
- [2,4,4'-trichlorobiphenyl co-treated with 2,5,2',5'-tetrachlorobiphenyl co-treated with 2,4,5,2',5'-pentachlorobiphenyl co-treated with 2,2',3',4,4',5-hexachlorobiphenyl co-treated with 2,4,5,2',4',5'-hexachlorobiphenyl co-treated with PCB 180] results in decreased expression of NLRP2 mRNA (PMID 25510870)
- [2,4,4'-trichlorobiphenyl co-treated with 2,5,2',5'-tetrachlorobiphenyl co-treated with 2,4,5,2',5'-pentachlorobiphenyl co-treated with 2,2',3',4,4',5-hexachlorobiphenyl co-treated with 2,4,5,2',4',5'-hexachlorobiphenyl co-treated with PCB 180] results in increased expression of NLRP4E mRNA (PMID 25510870)
- [2,4,4'-trichlorobiphenyl co-treated with 2,5,2',5'-tetrachlorobiphenyl co-treated with 2,4,5,2',5'-pentachlorobiphenyl co-treated with 2,2',3',4,4',5-hexachlorobiphenyl co-treated with 2,4,5,2',4',5'-hexachlorobiphenyl co-treated with PCB 180] results in increased expression of NLRP5 mRNA (PMID 25510870)
- [2,4,4'-trichlorobiphenyl co-treated with 2,5,2',5'-tetrachlorobiphenyl co-treated with 2,4,5,2',5'-pentachlorobiphenyl co-treated with 2,2',3',4,4',5-hexachlorobiphenyl co-treated with 2,4,5,2',4',5'-hexachlorobiphenyl co-treated with PCB 180] results in decreased expression of NLRP9A mRNA (PMID 25510870)
- [2,4,4'-trichlorobiphenyl co-treated with 2,5,2',5'-tetrachlorobiphenyl co-treated with 2,4,5,2',5'-pentachlorobiphenyl co-treated with 2,2',3',4,4',5-hexachlorobiphenyl co-treated with 2,4,5,2',4',5'-hexachlorobiphenyl co-treated with PCB 180] results in decreased expression of NLRP9B mRNA (PMID 25510870)
- [2,4,4'-trichlorobiphenyl co-treated with 2,5,2',5'-tetrachlorobiphenyl co-treated with 2,4,5,2',5'-pentachlorobiphenyl co-treated with 2,2',3',4,4',5-hexachlorobiphenyl co-treated with 2,4,5,2',4',5'-hexachlorobiphenyl co-treated with PCB 180] results in increased expression of NME4 mRNA (PMID 25510870)
- [2,4,4'-trichlorobiphenyl co-treated with 2,5,2',5'-tetrachlorobiphenyl co-treated with 2,4,5,2',5'-pentachlorobiphenyl co-treated with 2,2',3',4,4',5-hexachlorobiphenyl co-treated with 2,4,5,2',4',5'-hexachlorobiphenyl co-treated with PCB 180] results in decreased expression of NMNAT2 mRNA (PMID 25510870)
- [2,4,4'-trichlorobiphenyl co-treated with 2,5,2',5'-tetrachlorobiphenyl co-treated with 2,4,5,2',5'-pentachlorobiphenyl co-treated with 2,2',3',4,4',5-hexachlorobiphenyl co-treated with 2,4,5,2',4',5'-hexachlorobiphenyl co-treated with PCB 180] results in decreased expression of NMS mRNA (PMID 25510870)
- [2,4,4'-trichlorobiphenyl co-treated with 2,5,2',5'-tetrachlorobiphenyl co-treated with 2,4,5,2',5'-pentachlorobiphenyl co-treated with 2,2',3',4,4',5-hexachlorobiphenyl co-treated with 2,4,5,2',4',5'-hexachlorobiphenyl co-treated with PCB 180] results in increased expression of NNT mRNA (PMID 25510870)
- [2,4,4'-trichlorobiphenyl co-treated with 2,5,2',5'-tetrachlorobiphenyl co-treated with 2,4,5,2',5'-pentachlorobiphenyl co-treated with 2,2',3',4,4',5-hexachlorobiphenyl co-treated with 2,4,5,2',4',5'-hexachlorobiphenyl co-treated with PCB 180] results in increased expression of NOL4 mRNA (PMID 25510870)
- [2,4,4'-trichlorobiphenyl co-treated with 2,5,2',5'-tetrachlorobiphenyl co-treated with 2,4,5,2',5'-pentachlorobiphenyl co-treated with 2,2',3',4,4',5-hexachlorobiphenyl co-treated with 2,4,5,2',4',5'-hexachlorobiphenyl co-treated with PCB 180] results in increased expression of NOP58 mRNA (PMID 25510870)
- [2,4,5,2',4',5'-hexachlorobiphenyl co-treated with PCB 180] inhibits the reaction [Lipopolysaccharides results in increased expression of NOS2 protein] (PMID 26141388)
- [2,4,5,2',5'-pentachlorobiphenyl co-treated with 2,4,5,2',4',5'-hexachlorobiphenyl co-treated with PCB 180] inhibits the reaction [Lipopolysaccharides results in increased expression of NOS2 protein] (PMID 26141388)
- [2,4,5,2',5'-pentachlorobiphenyl co-treated with PCB 180] inhibits the reaction [Lipopolysaccharides results in increased expression of NOS2 protein] (PMID 26141388)
- PCB 180 inhibits the reaction [Lipopolysaccharides results in increased expression of NOS2 protein] (PMID 26141388)
- [2,4,4'-trichlorobiphenyl co-treated with 2,5,2',5'-tetrachlorobiphenyl co-treated with 2,4,5,2',5'-pentachlorobiphenyl co-treated with 2,2',3',4,4',5-hexachlorobiphenyl co-treated with 2,4,5,2',4',5'-hexachlorobiphenyl co-treated with PCB 180] results in increased expression of NOVA1 mRNA (PMID 25510870)
- [2,4,4'-trichlorobiphenyl co-treated with 2,5,2',5'-tetrachlorobiphenyl co-treated with 2,4,5,2',5'-pentachlorobiphenyl co-treated with 2,2',3',4,4',5-hexachlorobiphenyl co-treated with 2,4,5,2',4',5'-hexachlorobiphenyl co-treated with PCB 180] results in decreased expression of NPTX1 mRNA (PMID 25510870)
- [2,4,4'-trichlorobiphenyl co-treated with 2,5,2',5'-tetrachlorobiphenyl co-treated with 2,4,5,2',5'-pentachlorobiphenyl co-treated with 2,2',3',4,4',5-hexachlorobiphenyl co-treated with 2,4,5,2',4',5'-hexachlorobiphenyl co-treated with PCB 180] results in decreased expression of NPY4R mRNA (PMID 25510870)
- [2,4,4'-trichlorobiphenyl co-treated with 2,5,2',5'-tetrachlorobiphenyl co-treated with 2,4,5,2',5'-pentachlorobiphenyl co-treated with 2,2',3',4,4',5-hexachlorobiphenyl co-treated with 2,4,5,2',4',5'-hexachlorobiphenyl co-treated with PCB 180] results in decreased expression of NPY4R protein (PMID 25510870)
- PCB 180 inhibits the reaction [Androstenols results in decreased activity of NR1I3 protein] (PMID 19746742)
- [2,4,4'-trichlorobiphenyl co-treated with 2,5,2',5'-tetrachlorobiphenyl co-treated with 2,4,5,2',5'-pentachlorobiphenyl co-treated with 2,2',3',4,4',5-hexachlorobiphenyl co-treated with 2,4,5,2',4',5'-hexachlorobiphenyl co-treated with PCB 180] results in decreased expression of NR3C2 mRNA (PMID 25510870)
- [2,4,4'-trichlorobiphenyl co-treated with 2,5,2',5'-tetrachlorobiphenyl co-treated with 2,4,5,2',5'-pentachlorobiphenyl co-treated with 2,2',3',4,4',5-hexachlorobiphenyl co-treated with 2,4,5,2',4',5'-hexachlorobiphenyl co-treated with PCB 180] results in increased expression of NR4A2 mRNA (PMID 25510870)
- [2,4,4'-trichlorobiphenyl co-treated with 2,5,2',5'-tetrachlorobiphenyl co-treated with 2,4,5,2',5'-pentachlorobiphenyl co-treated with 2,2',3',4,4',5-hexachlorobiphenyl co-treated with 2,4,5,2',4',5'-hexachlorobiphenyl co-treated with PCB 180] results in decreased expression of NRG3 mRNA (PMID 25510870)
- [2,4,4'-trichlorobiphenyl co-treated with 2,5,2',5'-tetrachlorobiphenyl co-treated with 2,4,5,2',5'-pentachlorobiphenyl co-treated with 2,2',3',4,4',5-hexachlorobiphenyl co-treated with 2,4,5,2',4',5'-hexachlorobiphenyl co-treated with PCB 180] results in decreased expression of NRK mRNA (PMID 25510870)
- [2,4,4'-trichlorobiphenyl co-treated with 2,5,2',5'-tetrachlorobiphenyl co-treated with 2,4,5,2',5'-pentachlorobiphenyl co-treated with 2,2',3',4,4',5-hexachlorobiphenyl co-treated with 2,4,5,2',4',5'-hexachlorobiphenyl co-treated with PCB 180] results in decreased expression of NRXN3 mRNA (PMID 25510870)
- [2,4,4'-trichlorobiphenyl co-treated with 2,5,2',5'-tetrachlorobiphenyl co-treated with 2,4,5,2',5'-pentachlorobiphenyl co-treated with 2,2',3',4,4',5-hexachlorobiphenyl co-treated with 2,4,5,2',4',5'-hexachlorobiphenyl co-treated with PCB 180] results in increased expression of NSD2 mRNA (PMID 25510870)
- [2,4,4'-trichlorobiphenyl co-treated with 2,5,2',5'-tetrachlorobiphenyl co-treated with 2,4,5,2',5'-pentachlorobiphenyl co-treated with 2,2',3',4,4',5-hexachlorobiphenyl co-treated with 2,4,5,2',4',5'-hexachlorobiphenyl co-treated with PCB 180] results in increased expression of NSF mRNA (PMID 25510870)
- [2,4,4'-trichlorobiphenyl co-treated with 2,5,2',5'-tetrachlorobiphenyl co-treated with 2,4,5,2',5'-pentachlorobiphenyl co-treated with 2,2',3',4,4',5-hexachlorobiphenyl co-treated with 2,4,5,2',4',5'-hexachlorobiphenyl co-treated with PCB 180] results in increased expression of NSL1 mRNA (PMID 25510870)
- [2,4,4'-trichlorobiphenyl co-treated with 2,5,2',5'-tetrachlorobiphenyl co-treated with 2,4,5,2',5'-pentachlorobiphenyl co-treated with 2,2',3',4,4',5-hexachlorobiphenyl co-treated with 2,4,5,2',4',5'-hexachlorobiphenyl co-treated with PCB 180] results in decreased expression of NTM mRNA (PMID 25510870)
- [2,4,4'-trichlorobiphenyl co-treated with 2,5,2',5'-tetrachlorobiphenyl co-treated with 2,4,5,2',5'-pentachlorobiphenyl co-treated with 2,2',3',4,4',5-hexachlorobiphenyl co-treated with 2,4,5,2',4',5'-hexachlorobiphenyl co-treated with PCB 180] results in decreased expression of NTSR1 mRNA (PMID 25510870)
- [2,4,4'-trichlorobiphenyl co-treated with 2,5,2',5'-tetrachlorobiphenyl co-treated with 2,4,5,2',5'-pentachlorobiphenyl co-treated with 2,2',3',4,4',5-hexachlorobiphenyl co-treated with 2,4,5,2',4',5'-hexachlorobiphenyl co-treated with PCB 180] results in increased expression of NUF2 mRNA (PMID 25510870)
- [2,4,4'-trichlorobiphenyl co-treated with 2,5,2',5'-tetrachlorobiphenyl co-treated with 2,4,5,2',5'-pentachlorobiphenyl co-treated with 2,2',3',4,4',5-hexachlorobiphenyl co-treated with 2,4,5,2',4',5'-hexachlorobiphenyl co-treated with PCB 180] results in increased expression of NUP155 mRNA (PMID 25510870)
- [2,4,4'-trichlorobiphenyl co-treated with 2,5,2',5'-tetrachlorobiphenyl co-treated with 2,4,5,2',5'-pentachlorobiphenyl co-treated with 2,2',3',4,4',5-hexachlorobiphenyl co-treated with 2,4,5,2',4',5'-hexachlorobiphenyl co-treated with PCB 180] results in increased expression of NUP205 mRNA (PMID 25510870)
- [2,4,4'-trichlorobiphenyl co-treated with 2,5,2',5'-tetrachlorobiphenyl co-treated with 2,4,5,2',5'-pentachlorobiphenyl co-treated with 2,2',3',4,4',5-hexachlorobiphenyl co-treated with 2,4,5,2',4',5'-hexachlorobiphenyl co-treated with PCB 180] results in increased expression of NUP37 mRNA (PMID 25510870)
- [2,4,4'-trichlorobiphenyl co-treated with 2,5,2',5'-tetrachlorobiphenyl co-treated with 2,4,5,2',5'-pentachlorobiphenyl co-treated with 2,2',3',4,4',5-hexachlorobiphenyl co-treated with 2,4,5,2',4',5'-hexachlorobiphenyl co-treated with PCB 180] results in decreased expression of NUP93 mRNA (PMID 25510870)
- [2,4,4'-trichlorobiphenyl co-treated with 2,5,2',5'-tetrachlorobiphenyl co-treated with 2,4,5,2',5'-pentachlorobiphenyl co-treated with 2,2',3',4,4',5-hexachlorobiphenyl co-treated with 2,4,5,2',4',5'-hexachlorobiphenyl co-treated with PCB 180] results in decreased expression of NUPR2 mRNA (PMID 25510870)
- [2,4,4'-trichlorobiphenyl co-treated with 2,5,2',5'-tetrachlorobiphenyl co-treated with 2,4,5,2',5'-pentachlorobiphenyl co-treated with 2,2',3',4,4',5-hexachlorobiphenyl co-treated with 2,4,5,2',4',5'-hexachlorobiphenyl co-treated with PCB 180] results in increased expression of NUSAP1 mRNA (PMID 25510870)
- [2,4,4'-trichlorobiphenyl co-treated with 2,5,2',5'-tetrachlorobiphenyl co-treated with 2,4,5,2',5'-pentachlorobiphenyl co-treated with 2,2',3',4,4',5-hexachlorobiphenyl co-treated with 2,4,5,2',4',5'-hexachlorobiphenyl co-treated with PCB 180] results in decreased expression of NWD2 mRNA (PMID 25510870)
- [2,4,4'-trichlorobiphenyl co-treated with 2,5,2',5'-tetrachlorobiphenyl co-treated with 2,4,5,2',5'-pentachlorobiphenyl co-treated with 2,2',3',4,4',5-hexachlorobiphenyl co-treated with 2,4,5,2',4',5'-hexachlorobiphenyl co-treated with PCB 180] results in decreased expression of NXNL1 mRNA (PMID 25510870)
- [2,4,4'-trichlorobiphenyl co-treated with 2,5,2',5'-tetrachlorobiphenyl co-treated with 2,4,5,2',5'-pentachlorobiphenyl co-treated with 2,2',3',4,4',5-hexachlorobiphenyl co-treated with 2,4,5,2',4',5'-hexachlorobiphenyl co-treated with PCB 180] results in increased expression of NYAP2 mRNA (PMID 25510870)
- [2,4,4'-trichlorobiphenyl co-treated with 2,5,2',5'-tetrachlorobiphenyl co-treated with 2,4,5,2',5'-pentachlorobiphenyl co-treated with 2,2',3',4,4',5-hexachlorobiphenyl co-treated with 2,4,5,2',4',5'-hexachlorobiphenyl co-treated with PCB 180] results in increased expression of OBI1 mRNA (PMID 25510870)
- [2,4,4'-trichlorobiphenyl co-treated with 2,5,2',5'-tetrachlorobiphenyl co-treated with 2,4,5,2',5'-pentachlorobiphenyl co-treated with 2,2',3',4,4',5-hexachlorobiphenyl co-treated with 2,4,5,2',4',5'-hexachlorobiphenyl co-treated with PCB 180] results in increased expression of OBOX6 mRNA (PMID 25510870)
- [2,4,4'-trichlorobiphenyl co-treated with 2,5,2',5'-tetrachlorobiphenyl co-treated with 2,4,5,2',5'-pentachlorobiphenyl co-treated with 2,2',3',4,4',5-hexachlorobiphenyl co-treated with 2,4,5,2',4',5'-hexachlorobiphenyl co-treated with PCB 180] results in decreased expression of OGDHL mRNA (PMID 25510870)
- [2,4,4'-trichlorobiphenyl co-treated with 2,5,2',5'-tetrachlorobiphenyl co-treated with 2,4,5,2',5'-pentachlorobiphenyl co-treated with 2,2',3',4,4',5-hexachlorobiphenyl co-treated with 2,4,5,2',4',5'-hexachlorobiphenyl co-treated with PCB 180] results in increased expression of OGT mRNA (PMID 25510870)
- [2,4,4'-trichlorobiphenyl co-treated with 2,5,2',5'-tetrachlorobiphenyl co-treated with 2,4,5,2',5'-pentachlorobiphenyl co-treated with 2,2',3',4,4',5-hexachlorobiphenyl co-treated with 2,4,5,2',4',5'-hexachlorobiphenyl co-treated with PCB 180] results in increased expression of OIP5 mRNA (PMID 25510870)
- [2,4,4'-trichlorobiphenyl co-treated with 2,5,2',5'-tetrachlorobiphenyl co-treated with 2,4,5,2',5'-pentachlorobiphenyl co-treated with 2,2',3',4,4',5-hexachlorobiphenyl co-treated with 2,4,5,2',4',5'-hexachlorobiphenyl co-treated with PCB 180] results in decreased expression of OLFML3 mRNA (PMID 25510870)
- [2,4,4'-trichlorobiphenyl co-treated with 2,5,2',5'-tetrachlorobiphenyl co-treated with 2,4,5,2',5'-pentachlorobiphenyl co-treated with 2,2',3',4,4',5-hexachlorobiphenyl co-treated with 2,4,5,2',4',5'-hexachlorobiphenyl co-treated with PCB 180] results in increased expression of OLIG3 mRNA (PMID 25510870)
- [2,4,4'-trichlorobiphenyl co-treated with 2,5,2',5'-tetrachlorobiphenyl co-treated with 2,4,5,2',5'-pentachlorobiphenyl co-treated with 2,2',3',4,4',5-hexachlorobiphenyl co-treated with 2,4,5,2',4',5'-hexachlorobiphenyl co-treated with PCB 180] results in decreased expression of OMG mRNA (PMID 25510870)
- [2,4,4'-trichlorobiphenyl co-treated with 2,5,2',5'-tetrachlorobiphenyl co-treated with 2,4,5,2',5'-pentachlorobiphenyl co-treated with 2,2',3',4,4',5-hexachlorobiphenyl co-treated with 2,4,5,2',4',5'-hexachlorobiphenyl co-treated with PCB 180] results in decreased expression of OPCML mRNA (PMID 25510870)
- [2,4,4'-trichlorobiphenyl co-treated with 2,5,2',5'-tetrachlorobiphenyl co-treated with 2,4,5,2',5'-pentachlorobiphenyl co-treated with 2,2',3',4,4',5-hexachlorobiphenyl co-treated with 2,4,5,2',4',5'-hexachlorobiphenyl co-treated with PCB 180] results in decreased expression of OPRM1 mRNA (PMID 25510870)
- [2,4,4'-trichlorobiphenyl co-treated with 2,5,2',5'-tetrachlorobiphenyl co-treated with 2,4,5,2',5'-pentachlorobiphenyl co-treated with 2,2',3',4,4',5-hexachlorobiphenyl co-treated with 2,4,5,2',4',5'-hexachlorobiphenyl co-treated with PCB 180] results in decreased expression of OR10AD1C mRNA (PMID 25510870)
- [2,4,4'-trichlorobiphenyl co-treated with 2,5,2',5'-tetrachlorobiphenyl co-treated with 2,4,5,2',5'-pentachlorobiphenyl co-treated with 2,2',3',4,4',5-hexachlorobiphenyl co-treated with 2,4,5,2',4',5'-hexachlorobiphenyl co-treated with PCB 180] results in decreased expression of OR10AK12 mRNA (PMID 25510870)
- [2,4,4'-trichlorobiphenyl co-treated with 2,5,2',5'-tetrachlorobiphenyl co-treated with 2,4,5,2',5'-pentachlorobiphenyl co-treated with 2,2',3',4,4',5-hexachlorobiphenyl co-treated with 2,4,5,2',4',5'-hexachlorobiphenyl co-treated with PCB 180] results in decreased expression of OR10AK7 mRNA (PMID 25510870)
- [2,4,4'-trichlorobiphenyl co-treated with 2,5,2',5'-tetrachlorobiphenyl co-treated with 2,4,5,2',5'-pentachlorobiphenyl co-treated with 2,2',3',4,4',5-hexachlorobiphenyl co-treated with 2,4,5,2',4',5'-hexachlorobiphenyl co-treated with PCB 180] results in decreased expression of OR10C1 mRNA (PMID 25510870)
